Automatic matches of the figure's words to Homo sapiens gene names (unchecked): TGFBR1, TGFBR2, CA1, MAG
Automatic matches of the figure's words to Mus musculus gene names (unchecked): Tgfbr1, Tgfbr2, am, sch, 106821731, Mag, Bel, Mapk14, cy

Caption: The effect of AAA risk genes on the AGE-RAGE signaling pathway in diabetic complications in the KEGG database. (a) Boxes with red outlining indicate proteins or related complexes encoded by AAA risk-related genes, and boxes surrounded by orange indicate that the corresponding coding gene contains a miRSNP in the 3′-UTR. (b) Schematic diagram of the miRSNP-miRNA-gene-pathway axis. The yellow ellipse indicates a risk gene, the blue ellipse indicates miRNA, and the red five-pointed star indicates that the miRNA target relationship has been experimentally verified. We marked the SNP of the target gene on line between the miRNA and the risk gene. A red outer circle represents the pathway, green represents the AGE-RAGE signaling pathway in diabetic complications, and blue represents the TGF-beta signaling pathway.
Paper: Identification of a miRSNP Regulatory Axis in Abdominal Aortic Aneurysm by a Network and Pathway-Based Integrative Analysis. Shenrong Liu, et al. Oxid Med Cell Longev. 2022;2022:8776566. PMC9586150, F6
Pathway figure: Identification of a miRSNP Regulatory Axis in Abdominal Aortic Aneurysm by a Network and Pathway-Based Integrative Analysis
